A drug

Properties
Formula: C22H26ClNO4. HCl
Exact mass: 439.1317
Mol weight: 440.36

Efficacy
Antidepressant, beta3-Adrenergic receptor agonist

Targets
ADRB3

Pathways of the targets
Neuroactive ligand-receptor interaction (hsa04080)

Interactions
Drug interaction

Class
Cardiovascular agent
DG01456  Adrenergic receptor agonist
DG01455  beta-Adrenergic receptor agonist
DG01453  beta3-Adrenergic receptor agonist

Name of this drug: Amibegron hydrochloride (USAN)
KEGG drug D08851

Classification
Drug groups > Cardiovascular agent > DG01456  Adrenergic receptor agonist > DG01455  beta-Adrenergic receptor agonist > DG01453  beta3-Adrenergic receptor agonist > DG01237  Amibegron
Target-based classification of drugs > G Protein-coupled receptors > Rhodopsin family > Adrenaline > ADRB3

Comment
Chemical structure group: DG01237

Cross-references
CAS: 121524-09-2
PubChem: 96025534
LigandBox: D08851
J-GLOBAL: J586.049K
